# ralimetinib
Type: synthetic organic

Targets:
1. epidermal growth factor receptor [EGFR] (inhibitor, inhibition; pIC50 8.0; human; PMID 37827156)
2. epidermal growth factor receptor [EGFR] (inhibitor, inhibition; pIC50 6.7; human; PMID 37827156)
3. epidermal growth factor receptor [EGFR] (inhibitor, inhibition; pIC50 5.2; human; PMID 37827156)
4. mitogen-activated protein kinase 11 [MAPK11] (inhibitor, inhibition; pIC50 9.0; human; PMID 37827156)
5. mitogen-activated protein kinase 14 [MAPK14] (inhibitor, inhibition; pIC50 8.1; human; PMID 18039577)
6. mitogen-activated protein kinase 14 [MAPK14] (inhibitor, inhibition; pIC50 8.4; human; PMID 37827156)